Pathway figure: A High-Throughput Colorimetric Screening Assay for Terpene Synthase Activity Based on Substrate Consumption
Paper: A High-Throughput Colorimetric Screening Assay for Terpene Synthase Activity Based on Substrate Consumption. Maiko Furubayashi, et al. PLoS One. 2014;9(3):e93317. PMC3969365, F1

Caption: (a) E. coli biosynthesizes GPP and FPP using endogenous farnesyl diphosphate (IspA), which provides direct substrates for monoterpene and sesquiterpene synthesis, respectively. Using FPP as a starter molecule, S. aureus CrtM and CrtN biosynthesize diaponeurosporene, a yellow C30 carotenoid. By expressing GGPP synthase (CrtE from P. ananatis or Pantoea agglomerans in this work), a large portion of endogenous FPP is converted to GGPP. GGPP can be fed either to diTPSs or to the pathway of C40 carotenoid pigment lycopene (by CrtB, and CrtI from P. ananatis or P. agglomerans). Geraniol synthase (GES) from sweet basil, 5-epi-aristolochene synthase (TEAS) from tobacco, and taxadiene synthase (TXS) from Pacific yew were used to represent monoTPSs, sesquiTPSs, and diTPSs, respectively. G. stearothermophilus farnesyl diphosphate synthase (FDS) and its specificity-shifted variants (FDSY81A and FDSY81M) were also tested. (b) Left panel: diTPS competes for GGPP with C40 carotenoid enzymes. pAC-EBI harbors crtE, crtB and crtI genes from P. ananatis under the control of the lac promoter. Right panel: monoTPS or sesquiTPS competes for FPP with C30 carotenoid enzymes. pAC-MN harbors crtM and crtN genes from S. aureus under the control of the lac promoter.
